Gene cluster studied by experiment.
Organism: Bacteroides fragilis
Genome: NC_006347.1, 4161194-4179638
Loci: BF3646-BF3665
Evidence: sequence homology analysis, microscopy
PMID: 20829291

Genes in order:

BF_RS17300, 1-717 (-)
BF_RS17305, 725-1714 (-)
BF_RS17310, 1711-2484 (-): CAZyme, GT2_Glycos_transf_2 + GT2
BF_RS17315, 2471-3493 (-): CAZyme, GT4
BF_RS17320, 3552-4397 (-): CAZyme, GT2_Glycos_transf_2 + GT2
BF_RS17325, 4400-5479 (-)
BF_RS17330, 5476-6192 (-): CAZyme, GT32
BF_RS17335, 6189-6809 (-)
BF_RS17340, 6812-7864 (-): CAZyme, GT2_Glycos_transf_2 + GT2
BF_RS17345, 7944-9116 (-)
BF_RS17350 (wecB), 9121-10275 (-)
BF_RS17355, 10300-11280 (-): CAZyme, GT2_Glycos_transf_2 + GT2
BF_RS17360, 11301-12770 (-)
BF_RS17365, 12816-13913 (-): signal transduction protein, Aminotran_1_2
BF_RS17370, 13898-15100 (-)
BF_RS17375, 15072-15509 (-)
BF_RS17380, 15509-16054 (-)
BF_RS17385, 16056-16463 (-)
BF_RS17390 (rfbA), 16453-17346 (-)
BF_RS17395, 17348-18445 (-): transporter, TC 9.B.146.1.4

Together, these records describe capsule polysaccharide biosynthesis locus of Bacteroides fragilis (PUL0522).